LPS lipid A biosynthesis in Colwellia psychrerythraea (strain 34H / ATCC BAA-681) (Vibrio psychroerythus)

Class: Bacterial outer membrane biogenesis

Member: Bifunctional protein GlmU, gene glmU (CPS_4944), UniProt Q47UE0, EC 2.7.7.23, 2.3.1.157
  alpha-D-glucosamine 1-phosphate + acetyl-CoA = N-acetyl-alpha-D-glucosamine 1-phosphate + CoA + H(+) [RHEA:13725]
  N-acetyl-alpha-D-glucosamine 1-phosphate + UTP + H(+) = UDP-N-acetyl-alpha-D-glucosamine + diphosphate [RHEA:13509]
  Cofactors: Mg(2+)
  Location: Cytoplasm
  Function: Catalyzes the last two sequential reactions in the de novo biosynthetic pathway for UDP-N-acetylglucosamine (UDP-GlcNAc). The C-terminal domain catalyzes the transfer of acetyl group from acetyl coenzyme A to glucosamine-1-phosphate (GlcN-1-P) to produce N-acetylglucosamine-1-phosphate (GlcNAc-1-P), which is converted into UDP-GlcNAc by the transfer of uridine 5-monophosphate (from uridine 5-triphosphate), a reaction catalyzed by the N-terminal domain.
  Evidence for the pathway: by sequence model
Member: Lipid-A-disaccharide synthase, gene lpxB (CPS_1568), UniProt Q485F5, EC 2.4.1.182
  a lipid X + a UDP-2-N,3-O-bis[(3R)-3-hydroxyacyl]-alpha-D-glucosamine = a lipid A disaccharide + UDP + H(+) [RHEA:67828]
  Evidence for the pathway: by sequence model
Member: UDP-3-O-acylglucosamine N-acyltransferase, gene lpxD (CPS_1563), UniProt Q485G0, EC 2.3.1.191
  a UDP-3-O-[(3R)-3-hydroxyacyl]-alpha-D-glucosamine + a (3R)-hydroxyacyl-[ACP] = a UDP-2-N,3-O-bis[(3R)-3-hydroxyacyl]-alpha-D-glucosamine + holo-[ACP] + H(+) [RHEA:53836]
  Function: Catalyzes the N-acylation of UDP-3-O-acylglucosamine using 3-hydroxyacyl-ACP as the acyl donor. Is involved in the biosynthesis of lipid A, a phosphorylated glycolipid that anchors the lipopolysaccharide to the outer membrane of the cell.
  Evidence for the pathway: by sequence model
